Norajmaline (cpd08614) in ModelSEED biochemistry

formula C19H24N2O2, charge 0, mass 313.0; SMILES CC[C@@H]1[C@@H](O)N2[C@H]3CC45c6ccccc6N[C@H]4[C@@H]2C[C@H]1C3[C@H]5O; InChIKey HIOAYNMZFIHQNS-GLLFFQQYSA-N

KEGG C11810; MetaCyc CPD-4241

Formed in:
- H2O + 17-O-Acetylnorajmaline <=> Acetate + H+ + Norajmaline (rxn04110, EC 3.1.1.80)
- 17-O-Acetylnorajmaline <=> Norajmaline (rxn24702)
Consumed in:
- S-Adenosyl-L-methionine + Norajmaline <=> S-Adenosyl-homocysteine + Ajmaline (rxn04111)
- Norajmaline <=> Ajmaline (rxn24703)
- S-Adenosyl-L-methionine + Norajmaline <=> S-Adenosyl-homocysteine + ajmaline (rxn48504)
- S-Adenosyl-L-methionine + Norajmaline <=> S-Adenosyl-homocysteine + Nbeta-methylnorajmaline (rxn60315)